Schematic illustration showed that danhong injection protected mitochondrial integrity through the Keap1/Nuclear Factor Erythroid 2-Related Factor 2/JNK pathway in response to Hypoxia/Reoxygenation injury
Dan Hong Injection Protects Against Cardiomyocytes Apoptosis by Maintaining Mitochondrial Integrity Through Keap1/Nuclear Factor Erythroid 2-Related Factor 2/JNK Pathway. Ling Zhang, et al. Front Pharmacol. 2020;11:591197. PMC7723442, F10

A schematic illustration showed that danhong injection protected mitochondrial integrity through the Keap1/Nuclear Factor Erythroid 2-Related Factor 2/JNK pathway in response to Hypoxia/Reoxygenation injury.

Possible Homo sapiens genes, matched automatically to the figure's text: KEAP1, MAPK8, MAPK9, MAPK10
